Pathway figure: The cellular functions of the PLAC8 up-regulated genes
Paper: Yeast expression of mammalian Onzin and fungal FCR1 suggests ancestral functions of PLAC8 proteins in mitochondrial metabolism and DNA repair. Stefania Daghino, et al. Sci Rep. 2019;9:6629. PMC6488628, F4
Possible Homo sapiens genes, matched automatically to the figure's text: MT-RNR1, RNR1, MLH3, PLAC8, RNR3, RNR4, MT-RNR2, RNR2, CPA2

Caption: Schematic representation of the cellular functions of the PLAC8 up-regulated genes. PLAC8 up-regulated genes are indicated in orange. Genes for which functional assays were performed are colored in green. Reactions catalyzed by proteins encoded by PLAC8 up-regulated genes are indicated as full arrows. Dotted arrows represent processes or regulatory pathways known from the literature (see text for references). Hexagons represent enzymatic complexes, whereas gray ovals represent membrane carriers. ALD5: aldehyde dehydrogenase 5, BAT1: mitochondrial branched-chain amino acid (BCAA) aminotransferase, CIA: cytosolic ISC assembly, DIC1: dicarboxylate carrier 1, DRE2: Fe-S-containing protein supplying reducing equivalents to the early steps of the cytosolic Fe-S assembly (CIA) pathway, DUN1-P: DNA-damage uninducible kinase, in the phosphorilated active form, ETC: electron transfer chain, GDH1: NADP(+)-dependent glutamate dehydrogenase, GGC1: GDP/GTP carrier 1, IAM: mitochondrial ISC assembly machinery, ILV2: acetolactate synthase, ILV3: dihydroxyacid dehydratase, ILV5: acetohydroxyacid reductoisomerase, ISU2: mitochondrial protein required for iron-sulfur protein synthesis, α-IPM: α-isopropylmalate, pyr: pyruvate, kb: α-ketobutanoate, kiv: α-ketoisovalerate, kmv: a-ketomethylvalerate, LEU1: isopropyl malate isomerase, LEU2: β-IPM dehydrogenase, LEU3: leucine biosynthesis transcription factor, acts as an activator in the presence of α-isopropylmalate, LEU4: α-isopropylmalate synthase, LEU9: α-isopropylmalate synthase (paralog of LEU4), MMR: DNA mismatch repair complex, OAC1: oxaloacetate carrier 1, ODC2: oxodicarboxylate carrier 2, ORT1: ornithine transporter 1, RNRc: ribonucleotide reductases complex, TORC1: target of rapamycin complex 1.
